The unfolded protein response
Mediators of endoplasmic reticulum stress-induced apoptosis. Eva Szegezdi, et al. EMBO Rep. 2006 Sep;7(9):880-885. PMC1559676, F1

The unfolded protein response. On aggregation of unfolded proteins, GRP78 dissociates from the three endoplasmic reticulum (ER) stress receptors, pancreatic ER kinase (PKR)-like ER kinase (PERK), activating transcription factor 6 (ATF6) and inositol-requiring enzyme 1 (IRE1), allowing their activation. The activation of the receptors occurs sequentially, with PERK being the first, rapidly followed by ATF6, whereas IRE1 is activated last. Activated PERK blocks general protein synthesis by phosphorylating eukaryotic initiation factor 2α (eIF2α). This phosphorylation enables translation of ATF4, which occurs through an alternative, eIF2α-independent translation pathway. ATF4, being a transcription factor, translocates to the nucleus and induces the transcription of genes required to restore ER homeostasis. ATF6 is activated by limited proteolysis after its translocation from the ER to the Golgi apparatus. Active ATF6 is also a transcription factor and it regulates the expression of ER chaperones and X box-binding protein 1 (XBP1), another transcription factor. To achieve its active form, XBP1 must undergo mRNA splicing, which is carried out by IRE1. Spliced XBP1 protein (sXBP1) translocates to the nucleus and controls the transcription of chaperones, the co-chaperone and PERK-inhibitor P58IPK, as well as genes involved in protein degradation. This concerted action aims to restore ER function by blocking further build-up of client proteins, enhancing the folding capacity and initiating degradation of protein aggregates. CHOP, C/EBP homologous protein.

Automatic matches of the figure's words to Homo sapiens gene names (unchecked): ELF2, ATF4, ATF6, XBP1
